BioModels BIOMD0000000803: Park2019 - IL7 receptor signaling in T cells

Publication: PMID 31137085, doi:10.1002/wsbm.1447
Annotated as: GO:0043029

This model is an attempt to provide a mathematical description of IL-7 dependent T cell homeostasis at the molecular and cellular level, with inclusion of gamma-chain and ligand binding in the context of receptors for IL-7 and IL-15 receptors.

Compartments: compartment (size 1) CL:0000084

Species
- IL7Ra: initial 1000; NCIT:C26278
- IL15Rbeta: initial 1000; NCIT:C26267
- gamma_c: initial 100000; PR:P31785
- IL7Ru: initial 0
- IL15Ru: initial 0; NCIT:C128303
- IL7Rb: initial 0; GO:1905540
- IL15Rb: initial 0; GO:1905543
- IL7: initial 6022.14; NCIT:C20510
- IL15: initial 602.214; NCIT:C20517

Reactions
1. IL7Ru_Formation: IL7Ra + gamma_c => IL7Ru
   rate = compartment * k_f_1 * IL7Ra * gamma_c
   GO:0032403
2. IL7Ru_Dissociation: IL7Ru => IL7Ra + gamma_c
   rate = compartment * k_r_1 * IL7Ru
3. IL15Ru_Formation: IL15Rbeta + gamma_c => IL15Ru
   rate = compartment * k_f_2 * IL15Rbeta * gamma_c
   GO:0032403
4. IL15Ru_Dissociation: IL15Ru => IL15Rbeta + gamma_c
   rate = compartment * k_r_2 * IL15Ru
5. IL7Rb_Formation: IL7 + IL7Ru => IL7Rb
   rate = compartment * k_f_3 * IL7 * IL7Ru
   GO:0005139
6. IL7Rb_Dissociation: IL7Rb => IL7 + IL7Ru
   rate = compartment * k_r_3 * IL7Rb
7. IL15Rb_Formation: IL15 + IL15Ru => IL15Rb
   rate = compartment * k_f_4 * IL15 * IL15Ru
   GO:0016170
8. IL15Rb_Dissociation: IL15Rb => IL15 + IL15Ru
   rate = compartment * k_r_4 * IL15Rb

Rules and equations
- f_7 = IL7Rb / (IL7Rb + IL15Rb)

Parameters
rho = 100000; k_f_1 = 0.000166054; k_r_1 = 0.1; k_f_2 = 0.000166054; k_r_2 = 0.1; k_f_3 = 0.000166054; k_r_3 = 0.1; k_f_4 = 1.66054e-05; k_r_4 = 0.1